alachlor
Rattus norvegicus, Comparative Toxicogenomics Database, MeSH C000188

Alachlor results in increased expression of mRNA:
- Ache, Adarb1, Ago2, Atic, Bax, Bin1, Ca2, Calca, Ccnb1, Ccnd2, Cd200, Cdc123, Cdk1, Cgref1, Clip2, Col11a1, Col5a1, Col5a2, Cplx2, Cpz, Crabp2, Cxcr4, Defa5, Dmbt1, Eif4ebp1, Eln, Entpd2, Erp29, Fdps, Fntb, Foxa2, Fyn, Gadd45a, Gng8, Gpx6, Hdc, RT1-DMa, Hmgb2, Hmox1, Hnrnpa1, Homer2, Klf6, Lgals1, Lxn, Map3k1, Marcks, Mcm6, Mcpt1, Mcpt8, Mgat2, Mmp2, Mmp9, Mt3, Mvd, Obp2b, Pcolce, Pcsk6, Pdk2, Phex, Prph, Ptgr1, Qdpr, S100a8, S100a9, Serpinh1, Slc16a1, Slc4a2, Slc7a1, Sox11, Srpx, Tfrc, Timp1, Tnc, Top2a (PMID 12419858)
- Cyp3a23-3a1 (PMID 14613717)

Alachlor affects the expression of mRNA:
- Acsm4, Adh7, Aen, Apod, Arhgap35, Ces5a, Gk, Igg-2a, Jchain, Kif3b, Lgi4, Moxd2, OR7G2, Plp1, Polr3g, Ptgds, Qprt, Rassf8, Rnf138, Scrg1, Sec24c, Serpinb11, Slc22a20, Slc25a35, Slc6a13, Snrpn, Snurf (PMID 19425180)

Alachlor results in increased expression of protein:
- Cyp1a1, Cyp1a2, Cyp2b2 (PMID 11850968)
- Gclc, Gclm (PMID 14563481)
- Tshb (PMID 8812207)

Alachlor results in decreased expression of protein:
- Cyp2a3 (PMID 16698726)

Alachlor binds to protein:
- Hbb-b1 (PMID 10075819)

Alachlor results in increased expression of mRNA alternative form:
- Hsp90aa1 (PMID 8792849)

Alachlor results in increased activity of protein:
- Mmp2 (PMID 16178123)

Interactions in context:
- alachlor results in increased expression of and results in increased activity of CYP2B1 protein (PMID 11850968)
- alachlor binds to and results in increased activity of NR1I2 protein (PMID 14613717)

Effects on cell and tissue processes:
- alachlor results in decreased gap junction channel activity, in Liver, Epithelial Cells, Cell Line (PMID 26023933)
- Resveratrol inhibits the reaction [alachlor results in decreased gap junction channel activity], in Liver, Epithelial Cells, Cell Line (PMID 26023933)
